Selenocysteinyl-tRNA(Sec) biosynthesis in Pseudomonas putida (strain W619)

Class: Aminoacyl-tRNA biosynthesis

Sub-pathway: L-seryl-tRNA(Sec) from L-serine and tRNA(Sec)
Step 1 of 1: Serine--tRNA ligase, gene serS (PputW619_3404), UniProt B1JBE0, EC 6.1.1.11
  tRNA(Ser) + L-serine + ATP = L-seryl-tRNA(Ser) + AMP + diphosphate + H(+) [RHEA:12292]
  tRNA(Sec) + L-serine + ATP = L-seryl-tRNA(Sec) + AMP + diphosphate + H(+) [RHEA:42580]
  Location: Cytoplasm
  Evidence for the pathway: by sequence model

Sub-pathway: selenocysteinyl-tRNA(Sec) from L-seryl-tRNA(Sec) (bacterial route)
Step 1 of 1: L-seryl-tRNA(Sec) selenium transferase, gene selA (PputW619_0548), UniProt B1J347, EC 2.9.1.1
  L-seryl-tRNA(Sec) + selenophosphate + H(+) = L-selenocysteinyl-tRNA(Sec) + phosphate [RHEA:22728]
  Cofactors: pyridoxal 5'-phosphate
  Location: Cytoplasm
  Evidence for the pathway: by sequence model
